Organism: Mycobacterium sp. (strain JLS)

Sub-pathway: chorismate from D-erythrose 4-phosphate and phosphoenolpyruvate
Step 6 of 7: 3-phosphoshikimate 1-carboxyvinyltransferase, gene aroA (Mjls_1396), UniProt A3PWC1, EC 2.5.1.19
  3-phosphoshikimate + phosphoenolpyruvate => 5-O-(1-carboxyvinyl)-3-phosphoshikimate + phosphate [RHEA:21256]
  Location: Cytoplasm
  Function: Catalyzes the transfer of the enolpyruvyl moiety of phosphoenolpyruvate (PEP) to the 5-hydroxyl of shikimate-3-phosphate (S3P) to produce enolpyruvyl shikimate-3-phosphate and inorganic phosphate.
  Evidence for the pathway: by sequence model
Step 7 of 7: Chorismate synthase, gene aroC (Mjls_2393), UniProt A3PZ50, EC 4.2.3.5
  5-O-(1-carboxyvinyl)-3-phosphoshikimate = chorismate + phosphate [RHEA:21020]
  Cofactors: FMNH2
  Function: Catalyzes the anti-1,4-elimination of the C-3 phosphate and the C-6 proR hydrogen from 5-enolpyruvylshikimate-3-phosphate (EPSP) to yield chorismate, which is the branch point compound that serves as the starting substrate for the three terminal pathways of aromatic amino acid biosynthesis. This reaction introduces a second double bond into the aromatic ring system.
  Evidence for the pathway: by sequence model

Pathway: chorismate biosynthesis (metabolic intermediate biosynthesis) in Mycobacterium sp. (strain JLS).
